Relations of Homo sapiens ZNF366 in Comparative Toxicogenomics Database, through Pathway Commons
Pathway Commons computed the links between genes from records about chemicals. Many just mean that two genes share a chemical or a treatment in the cited papers.

ZNF366 changes the state of PPARG [PMID 20008677]; RARA [PMID 20008677]; RXRA [PMID 20008677].
ZNF366 controls expression of GSN [PMID 20008677]; MT1L [PMID 20008677].
ZNF366 is affected by 4,4'-sulfonyldiphenol [PMID 31601247]; Arsenic [PMID 25304211]; benzo[a]pyrene [PMID 27901495].